Relations of Homo sapiens STOX1 in Comparative Toxicogenomics Database, through Pathway Commons
Gene-to-gene relations here were derived automatically, often by joining two papers through a shared chemical. They need not mean that one gene acts on the other.

STOX1 has its expression controlled by NOG [PMID 27188386]; PPARA [PMID 19710929]; TGFB1 [PMID 30165855].
STOX1 is affected by 17beta-estradiol [PMID 30165855]; Manganese [PMID 17175027]; aflatoxin B1 [PMID 21641981, 22100608]; all-trans-retinoic acid [PMID 33167477]; benzo[a]pyrene [PMID 26238291, 27901495, 32234424]; benzo[e]pyrene [PMID 30157460]; bis(2-ethylhexyl) phthalate [PMID 31163220]; bisphenol A [PMID 25181051, 30816183, 31715268, 32528016]; butanal [PMID 26079696]; caffeine [PMID 35688186]; copper(II) sulfate [PMID 19549813]; dicrotophos [PMID 28302478]; dioxygen [PMID 17175027, 24236059]; dorsomorphin [PMID 27188386]; entinostat [PMID 26272509, 27188386]; manganese(II) chloride [PMID 17175027]; mercury dibromide [PMID 26272509, 27188386]; methapyrilene [PMID 30157460]; methylmercury chloride [PMID 28001369]; nickel atom [PMID 25583101]; nickel sulfate [PMID 22714537]; p-chloromercuribenzoic acid [PMID 26272509, 27188386]; panobinostat [PMID 27188386]; phenylmercury acetate [PMID 26272509, 27188386]; pirinixic acid [PMID 19710929].
STOX1 is affected by sunitinib [PMID 31533062]; trichostatin A [PMID 24935251, 26272509, 27188386]; valproic acid [PMID 23179753, 24383497, 24935251, 25979313, 26272509, 27188386 and 1 more].